GTP pyrophosphokinase
KEGG ortholog K07816
EC: 2.7.6.5

Reactions catalysed
- ATP + GTP <=> AMP + Guanosine 3'-diphosphate 5'-triphosphate (R00429)

Pathways
- Purine metabolism (map00230)
- Metabolic pathways (map01100)

Functional classification
- Enzymes > 2. Transferases > 2.7  Transferring phosphorus-containing groups > 2.7.6  Diphosphotransferases > 2.7.6.5  GTP diphosphokinase

Genes in model organisms
- Bacillus subtilis subsp. subtilis 168: yjbM, ywaC

Cross-references
- COG: COG2357
- GO: 0008728

References
- Nanamiya H et al. Identification and functional analysis of novel (p)ppGpp synthetase genes in Bacillus subtilis. Mol Microbiol 67:291-304 (2008) doi:10.1111/j.1365-2958.2007.06018.x
